Oryzalexin A-F biosynthesis

Organism: Oryza sativa
Source: Plant Reactome R-OSA-1119371; GO: diterpene phytoalexin biosynthetic process (GO:0051502)

Part of: Secondary metabolism

oryzalexin A-F biosynthesis
Developed by Gramene.org
References, PMID: 17872948, 23795884, 22247270

Steps in order:

Reaction 1: ent-sandaracopimaradiene synthase
Ent-copalyl diphosphate is converted to ent-sandaracopimaradiene by enzymatic activity of ent-sandaracopimaradiene synthase.
Inputs: ent-copalyl diphosphate
Outputs: ent-sandaracopimaradiene + PPi
Compartment: plastid stroma
Catalysed by: ent-sandaracopimaradiene synthase (LOC_OS12G30824.1) (KSL10), carbon-oxygen lyase activity, acting on phosphates (EC 4.2.3)
Where:
  ent-copalyl diphosphate = 5beta,9alpha,10alpha-labda-8(20),13-dien-15-yl diphosphate
  ent-sandaracopimaradiene = ent-sandaracopimara-8(14),15-diene
Leads to: step 2

Reaction 2: ent-sandaracopimaradiene->ent-sandaracopimaradiene-3alpha-ol
Inputs: ent-sandaracopimaradiene
Outputs: ent-sandaracopimaradiene-3alpha-ol
Compartment: plastid stroma
Leads to: step 8, step 9, step 3

Reaction 3: ent-sandaracopimaradiene-3alpha-ol->oryzalexin D
Inputs: ent-sandaracopimaradiene-3alpha-ol
Outputs: oryzalexin D
Compartment: plastid stroma
Leads to: step 6, step 4

Reaction 4: oryzalexin D->oryzalexin A
Inputs: oryzalexin D
Outputs: oryzalexin A
Compartment: plastid stroma
Leads to: step 5

Reaction 5: oryzalexin A->oryzalexin C
Inputs: oryzalexin A
Outputs: oryzalexin C
Compartment: plastid stroma

Reaction 6: oryzalexin D->oryzalexin B
Inputs: oryzalexin D
Outputs: oryzalexin B
Compartment: plastid stroma
Leads to: step 7

Reaction 7: oryzalexin B->oryzalexin C
Inputs: oryzalexin B
Outputs: oryzalexin C
Compartment: plastid stroma

Reaction 8: ent-sandaracopimaradiene-3alpha-ol->oryzalexin E
Inputs: ent-sandaracopimaradiene-3alpha-ol
Outputs: oryzalexin E
Compartment: plastid stroma

Reaction 9: ent-sandaracopimaradiene-3alpha-ol->oryzalexin F
Inputs: ent-sandaracopimaradiene-3alpha-ol
Outputs: oryzalexin F
Compartment: plastid stroma

Members (1): KSL10